MNXR177688: RXN0-5223.c

Reaction: H(+) (MNXM1) + ADP (MNXM40333) + L-1-PHOSPHATIDYL-GLYCEROL-P (MNXM527695) = ATP (MNXM3) + L-1-PHOSPHATIDYL-GLYCEROL (MNXM730280)
Mass and charge balanced.

The same reaction in each source database:
- ModelSEED rxn26145 (RXN0-5223.c): ATP + L-1-PHOSPHATIDYL-GLYCEROL = ADP + H+ + L-1-PHOSPHATIDYL-GLYCEROL-P
